# Flavin-containing monooxygenase 3 (gene FMO3, UniProt Q8HYK4, BMDBP00882)

Organism: Bos taurus
Type: enzyme
General function: Involved in FAD binding

## Associated metabolites
NADPH; FAD